Organism: Homo sapiens
Source: miRTarBase
Content: experimentally tested microRNA to target interactions; genes are those of the organism named

Repressed targets with strong evidence (1):
- AURKA (aurora kinase A): Luciferase reporter assay, qRT-PCR, Western blotting (site GGTGGCAT, UUGUAUUUUUUCUCUGGUGGCAU); PMID 31740746

Weak evidence from HITS-CLIP, PMID 19536157 (10):
- SH3TC2 (SH3 domain and tetratricopeptide repeats 2)
- GTPBP4 (GTP binding protein 4)
- HOXD9 (homeobox D9)
- ZNF85 (zinc finger protein 85)
- TMTC1 (transmembrane O-mannosyltransferase targeting cadherins 1)
- CAMKV (CaM kinase like vesicle associated)
- MAPK14 (mitogen-activated protein kinase 14)
- ATP6V1C1 (ATPase H+ transporting V1 subunit C1)
- NMNAT1 (nicotinamide nucleotide adenylyltransferase 1)
- ZNF212 (zinc finger protein 212)

Weak evidence from HITS-CLIP, PMID 21572407 (3):
- TIPE1 (TNF alpha induced protein 8 like 1)
- DYNC2LI1 (dynein cytoplasmic 2 light intermediate chain 1)
- DNAJC18 (DnaJ heat shock protein family (Hsp40) member C18)

Weak evidence from HITS-CLIP, PMID 23313552 (18):
- C21orf58 (chromosome 21 open reading frame 58)
- CEMIP2 (cell migration inducing hyaluronidase 2)
- CLN8 (CLN8 transmembrane ER and ERGIC protein)
- HNRNPA1 (heterogeneous nuclear ribonucleoprotein A1)
- HNRNPA1L2 (heterogeneous nuclear ribonucleoprotein A1 like 2)
- IGSF9B (immunoglobulin superfamily member 9B)
- ITPRIPL2 (ITPRIP like 2)
- LYRM7 (LYR motif containing 7)
- MOGAT1 (monoacylglycerol O-acyltransferase 1)
- NQO2 (N-ribosyldihydronicotinamide:quinone dehydrogenase 2)
- QNG1 (Q-nucleotide N-glycosylase 1)
- RHOH (ras homolog family member H)
- SELENOI (selenoprotein I)
- SLC66A1 (solute carrier family 66 member 1)
- SPATA2 (spermatogenesis associated 2)
- TECPR2 (tectonin beta-propeller repeat containing 2)
- UBE2B (ubiquitin conjugating enzyme E2 B)
- ZNF208 (zinc finger protein 208)

Weak evidence from HITS-CLIP, PMID 23706177 (1):
- CPA4 (carboxypeptidase A4)

Weak evidence from HITS-CLIP, PMID 23824327 (31):
PDE4C, LANCL3, CTNNBL1, MMUT, MED16, MRM3, PRR13, MACC1, ZNF99, INTS7, ISCA2, RPL7L1, CEP57L1, PCLAF, TIMM8A, RDH13, MARCHF3, CBX2, GOLGA2, RDH11, PRKAB1, ICA1L, PRKD2, SLC2A6, AGO3,
CFAP298, SLC7A14, NOVA2, PHLDA3, ADAMTS4, RNF14

Weak evidence from HITS-CLIP, PMID 24906430 (2):
- RNF149 (ring finger protein 149)
- RRP36 (ribosomal RNA processing 36)

Weak evidence from HITS-CLIP, PMID 27418678 (2):
SLC1A5, ERVMER34-1

Weak evidence from PAR-CLIP, PMID 20371350 (5):
DNAAF11, E2F3, G3BP1, MAN2A2, PRKAG1

Weak evidence from PAR-CLIP, PMID 21572407 (7):
ADH5, ANAPC16, FOXA1, GIGYF1, MED29, PDCD10, ZNF83

Weak evidence from PAR-CLIP, PMID 22012620 (7):
AASDH, ABHD15, CELF1, IRF2BPL, TMC7, ZNF138, ZNF253

Weak evidence from PAR-CLIP, PMID 22100165 (1):
MAGEB10

Weak evidence from PAR-CLIP, PMID 22291592 (3):
- ATP1B4 (ATPase Na+/K+ transporting family member beta 4)
- DOK2 (docking protein 2)
- MTR (5-methyltetrahydrofolate-homocysteine methyltransferase)

Weak evidence from PAR-CLIP, PMID 23446348 (4):
- HINFP (histone H4 transcription factor)
- NUP93 (nucleoporin 93)
- SERBP1 (SERPINE1 mRNA binding protein 1)
- ZNF366 (zinc finger protein 366)

Weak evidence from PAR-CLIP, PMID 23592263 (9):
- ARF1 (ARF GTPase 1)
- GTPBP2 (GTP binding protein 2)
- OR2C3 (olfactory receptor family 2 subfamily C member 3)
- POTEG (POTE ankyrin domain family member G)
- POTEM (POTE ankyrin domain family member M)
- RBPJ (recombination signal binding protein for immunoglobulin kappa J region)
- RNF141 (ring finger protein 141)
- SOCS7 (suppressor of cytokine signaling 7)
- ZC3HAV1L (ZC3HAV1 like)

Weak evidence from PAR-CLIP, PMID 24398324 (1):
MAPK6

Weak evidence from PAR-CLIP, PMID 26701625 (4):
ELFN2, ENPP1, STK11, TNFRSF10A

Weak evidence from PAR-CLIP, PMID 27292025 (5):
- ATF7IP (activating transcription factor 7 interacting protein)
- C15orf40 (chromosome 15 open reading frame 40)
- MSMO1 (methylsterol monooxygenase 1)
- PLEKHG2 (pleckstrin homology and RhoGEF domain containing G2)
- WHAMM (WASP homolog associated with actin, golgi membranes and microtubules)

microRNA: hsa-miR-4715-3p
